CUL3
Organism: Homo sapiens
Modification: polyubiquitination
Protein name: Cullin-3

Substrates and sites (the sources may list a subunit or partner of the modifying enzyme):
INF2: Lys345 [SIGNOR; PMID 28448495]; Lys612 [SIGNOR; PMID 28448495]; Lys636 [SIGNOR; PMID 28448495]; Lys666 [SIGNOR; PMID 28448495]; Lys673 [SIGNOR; PMID 28448495]; Lys682 [SIGNOR; PMID 28448495]; Lys982 [SIGNOR; PMID 28448495]